Selenium Oxides
Rattus norvegicus, Comparative Toxicogenomics Database, MeSH D064588

Interactions in context:
- [Selenium Oxides co-treated with silica-calcium phosphate nanocomposite] results in increased expression of BGLAP mRNA (PMID 17019725, 17034000)
- [Selenium Oxides co-treated with silica-calcium phosphate nanocomposite] results in increased expression of SPP1 mRNA (PMID 17019725)
